alpha-galactosidase
KEGG ortholog K01189
Symbol: GLA
EC: 3.2.1.22

Reactions catalysed
  Melibiose + H2O <=> D-Galactose + D-Glucose (R01101)
  Raffinose + H2O <=> D-Galactose + Sucrose (R01103)
  3-beta-D-Galactosyl-sn-glycerol + H2O <=> D-Galactose + Glycerol (R01104)
  alpha-D-Galactosyl-(1->3)-1D-myo-inositol + H2O <=> myo-Inositol + D-Galactose (R01194)
  Epimelibiose + H2O <=> D-Mannose + D-Galactose (R01329)
  Melibiitol + H2O <=> D-Sorbitol + D-Galactose (R02926)
  alpha-D-Galactosyl-(1->4)-beta-D-galactosyl-(1->4)-beta-D-glucosyl-(1<->1)-ceramide + H2O <=> D-Galactose + Lactosylceramide (R03618)
  Stachyose + H2O <=> Raffinose + D-Galactose (R03634)
  Digalactosylceramide + H2O <=> Galactosylceramide + D-Galactose (R04019)
  Digalactosyl-diacylglycerol + H2O <=> 1,2-Diacyl-3-beta-D-galactosyl-sn-glycerol + D-Galactose (R04470)
  D-Gal alpha 1->6D-Gal alpha 1->6D-Glucose + H2O <=> D-Galactose + Melibiose (R05549)
  H2O + Globotriaosylceramide <=> D-Galactose + Lactosylceramide (R05961)
  Melibiose + H2O <=> D-Galactose + D-Glucose (R06091)
  Galabiosylceramide + H2O <=> Galactosylceramide + D-Galactose (R06094)

Pathways
  Galactose metabolism (map00052)
  Glycerolipid metabolism (map00561)
  Sphingolipid metabolism (map00600)
  Glycosphingolipid biosynthesis - globo and isoglobo series (map00603)
  Metabolic pathways (map01100)
  Lysosome (map04142)

Diseases
  Fabry disease (H00125)
  Sphingolipidosis (H00423)

Functional classification
  Enzymes > 3. Hydrolases > 3.2  Glycosylases > 3.2.1  Glycosidases, i.e. enzymes that hydrolyse O- and S-glycosyl compounds > 3.2.1.22  alpha-galactosidase

Genes in model organisms
  Homo sapiens (human): GLA
  Mus musculus (house mouse): Gla
  Rattus norvegicus (rat): Gla
  Danio rerio (zebrafish): gla

Cross-references
  GO: 0004557

References
  Bishop DF et al. Human alpha-galactosidase A: nucleotide sequence of a cDNA clone encoding the mature enzyme. Proc Natl Acad Sci U S A 83:4859-63 (1986) PMID:3014515
  Garman SC and Garboczi DN. The molecular defect leading to Fabry disease: structure of human alpha-galactosidase. J Mol Biol 337:319-35 (2004) doi:10.1016/j.jmb.2004.01.035
